Curated chemical-gene interactions, Comparative Toxicogenomics Database
Organism: Drosophila melanogaster

Effects on cell and tissue processes:
- the compound inhibits the reaction [BMM gene mutant form results in increased lipid storage] (PMID 26303405)

Compound: soraphen A (MeSH C086151)
